One subsystem of iECED1_1282, a genome-scale metabolic model of Escherichia coli ED1a: 4 reactions and 4 genes.

1. O-acetyl-L-serine sulfhydrylase, EC 2.5.1.47
   O-Acetyl-L-serine + Thiosulfate → Acetate + S-Sulfo-L-cysteine  (cytosol)
   Genes: cysM [ECED1_2864]
   Rhea 30891, 30893; KEGG R03132; MetaNetX MNXR95415

2. Methylmalonate-semialdehyde dehydrogenase (malonic semialdehyde), EC 1.2.1.18, 1.2.1.27
   Coenzyme A + Malonate semialdehyde + Nicotinamide adenine dinucleotide → Acetyl-CoA + CO2 + Nicotinamide adenine dinucleotide - reduced  (cytosol)
   Genes: ECED1_0300
   Rhea 22994, 22993; KEGG R00705; MetaNetX MNXR101665

3. Glutathione peridoxase, EC 1.11.1.9
   2 Reduced glutathione + Hydrogen peroxide → Oxidized glutathione + 2 H2O  (cytosol)
   Genes: btuE [ECED1_1912]
   Rhea 16833, 16836; KEGG R00274; MetaNetX MNXR100446

4. Agmatine/putrescine antiporter (periplasm)
   Agmatine [periplasm] + Putrescine [cytosol] ⇌ Agmatine [cytosol] + Putrescine [periplasm]
   Genes: pheP [ECED1_0568]
   MetaNetX MNXR95553

Subsystem: Exchange